L-leucine biosynthesis in Shewanella frigidimarina (strain NCIMB 400)

Class: Amino-acid biosynthesis

Sub-pathway: L-leucine from 3-methyl-2-oxobutanoate
Step 1 of 4: 2-isopropylmalate synthase, gene leuA (Sfri_3820), UniProt Q07WG9, EC 2.3.3.13
  3-methyl-2-oxobutanoate + acetyl-CoA + H2O = (2S)-2-isopropylmalate + CoA + H(+) [RHEA:21524]
  Cofactors: Mn(2+)
  Location: Cytoplasm
  Function: Catalyzes the condensation of the acetyl group of acetyl-CoA with 3-methyl-2-oxobutanoate (2-ketoisovalerate) to form 3-carboxy-3-hydroxy-4-methylpentanoate (2-isopropylmalate).
  Evidence for the pathway: by sequence model
Step 2 of 4: 3-isopropylmalate dehydratase large subunit, gene leuC (Sfri_3818), UniProt Q07WH1, EC 4.2.1.33
  (2R,3S)-3-isopropylmalate = (2S)-2-isopropylmalate [RHEA:32287]
  Cofactors: [4Fe-4S] cluster
  Evidence for the pathway: by sequence model
Step 2 of 4: 3-isopropylmalate dehydratase small subunit, gene leuD (Sfri_3817), UniProt Q07WH2, EC 4.2.1.33
  (2R,3S)-3-isopropylmalate = (2S)-2-isopropylmalate [RHEA:32287]
  Evidence for the pathway: by sequence model
